Organism: Homo sapiens
Modification: phosphorylation

Substrates and sites (the sources may list a subunit or partner of the modifying enzyme):
- SRF: Thr159 [PhosphoSite, phosphoELM]

Enzyme: CDC42BPG
Protein name: Serine/threonine-protein kinase MRCK gamma